# Glucosidase II complex
Type: complex
Organism: Homo sapiens
Identifier: SIGNOR-C729
Members: GANAB, PRKCSH

Curated causal relations that act on it:
GANAB (Neutral alpha-glucosidase AB) is a component of Glucosidase II complex (complex).
  Evidence (PMID 10929008; Homo sapiens): Glucosidase II is an ER heterodimeric enzyme that cleaves sequentially the two innermost alpha-1,3-linked glucose residues from N-linked oligosaccharides on nascent glycoproteins. Using COS7 cells, the coexpression of the beta subunit with the catalytic alpha subunit was found to be essential for enzymatic activity, solubilization, and/or stability, and ER retention of the alpha/beta complex

PRKCSH (Glucosidase 2 subunit beta) is a component of Glucosidase II complex (complex).
  Evidence (PMID 10929008; Homo sapiens): Glucosidase II is an ER heterodimeric enzyme that cleaves sequentially the two innermost alpha-1,3-linked glucose residues from N-linked oligosaccharides on nascent glycoproteins. Using COS7 cells, the coexpression of the beta subunit with the catalytic alpha subunit was found to be essential for enzymatic activity, solubilization, and/or stability, and ER retention of the alpha/beta complex